# Cerebrum
Organism: Homo sapiens
Source: UniProt tissue, tissue

Members (16):
1. BLVRB, CFAP276, EGF, GPM6B, MYH10, NCALD, NMNAT2, PLCH1, PMS2P1, PMS2P2, REPS2, RHBDF1, RNGTT, SLC4A5, SSTR2, TPR